Data on one enzyme class from the literature (BRENDA)
Substrates and products in Rattus norvegicus: D-glucurono-6,2-lactone + H2O -> D-glucuronic acid [Mukherjee 1968, Winkelman 1958]
Metals and ions in Rattus norvegicus: Co2+ (reactivation after treatment with EDTA) [Winkelman 1958]; Fe2+ (reactivation after treatment with EDTA) [Winkelman 1958]; Mg2+ (reactivation after treatment with EDTA) [Winkelman 1958]; Mn2+ (reactivation after treatment with EDTA) [Winkelman 1958]; Zn2+ (reactivation after treatment with EDTA) [Winkelman 1958]
Inhibitors (-) in Rattus norvegicus: EDTA [Winkelman 1958]; p-chloromercuribenzoate [Winkelman 1958]
KM in Rattus norvegicus: 8 mM for D-glucurono-6,2-lactone [Winkelman 1958]
Localisation in Rattus norvegicus: microsome [Mukherjee 1968, Winkelman 1958]
pH optimum in Rattus norvegicus: 7.5-8 [Winkelman 1958]
Thermal stability in Rattus norvegicus: 86% loss of activity after 3 d [Winkelman 1958]
Substrates and products in Bos taurus / Canis lupus familiaris / Cavia porcellus / Oryctolagus cuniculus / Platyrrhini / Sus scrofa: D-glucurono-6,2-lactone + H2O -> D-glucuronic acid [Winkelman 1958]

Enzyme: EC 3.1.1.19: uronolactonase.
KEGG pathways: Ascorbate and aldarate metabolism
Protein in Rattus norvegicus: studied in [Mukherjee 1968, Winkelman 1958]
Protein in Bos taurus / Canis lupus familiaris / Cavia porcellus / Oryctolagus cuniculus / Platyrrhini / Sus scrofa: studied in [Winkelman 1958]

References:
[Mukherjee 1968] Mukherjee, D.; Kar, N.C.; Sasmal, N.; Chatterjee, G.C. The influence of dietary protein on ascorbic acid metabolism in rats (1968), Biochem. J., 106, 627-632.
[Winkelman 1958] Winkelman, J.; Lehninger, A.L. Aldono- and uronolactonases of animal tissues (1958), J. Biol. Chem., 233, 794-799.